Caption: Scheme of the amino acid and the urea and polyamine pathways. The metabolic pathway was adopted from Kyoto Encyclopedia of Genes and Genomes (KEGG database. Changes in the levels of MG metabolites produced by Bacillus amyloliquefaciens 245 during fermentation were detected by capillary electrophoresis time-of-flight mass spectrometry (CE-TOF-MS). Each bar represents the relative metabolite abundance. Red, yellow, green, blue, and purple squares indicate MG (a grain mixture before steaming), FMG-0hr (a mixture of grain steamed for 30 min at 100 °C), FMG-8hr (a mixture of grain fermented for 8 h), FMG-12hr (a mixture of grain fermented for 12 h), and FMG-36hr (a mixture of grain fermented for 36 h), respectively.
Paper: Nutritional and Functional Properties of Fermented Mixed Grains by Solid-State Fermentation with Bacillus amyloliquefaciens 245. Su Jin Heo, et al. Foods. 2020 Nov;9(11):1693. PMC7699218, F2
Pathway figure: Scheme of the amino acid and the urea and polyamine pathways
